3,7,4'-Tri-O-methylquercetin (cpd02713) in ModelSEED biochemistry

formula C18H16O7, charge 0, mass 344.0; SMILES COc1cc(O)c2c(=O)c(OC)c(-c3ccc(OC)c(O)c3)oc2c1; InChIKey KPCRYSMUMBNTCK-UHFFFAOYSA-N

Synonyms: 2-(3-hydroxy-4-methoxyphenyl)-3,7-dimethoxy-4-oxo-4H-1-benzopyran-5-olate; 2-(3-hydroxy-4-methoxyphenyl)-3,7-dimethoxy-4-oxo-4H-chromen-5-olate; 3',5-Dihydroxy-3,4',7-trimethoxyflavone; 3',5-dihydroxy-3,4',7-trimethoxyflavone; 3,5-dihydroxy-3,4',7-trimethoxyflavone; 3,7,4'-O-trimethylquercetin; 3,7,4'-tri-O-methylquercetin-5-olate; 3,7,4'-trimethylquercetin

KEGG C04444; MetaCyc CPD-10510; ChEBI 77770

Formed in:
- S-Adenosyl-L-methionine + 3,7-Di-O-methylquercetin <=> S-Adenosyl-homocysteine + H+ + 3,7,4'-Tri-O-methylquercetin (rxn02472, EC 2.1.1.83)
Consumed in:
- O2 + 2-Oxoglutarate + 3,7,4'-Tri-O-methylquercetin => CO2 + Succinate + H+ + Oxyayanin B (rxn41587)
- NADPH + O2 + H+ + 3,7,4'-Tri-O-methylquercetin => H2O + NADP + 2'-hydroxy 3,7,4'-trimethylquercetin (rxn44467)
- S-Adenosyl-L-methionine + 3,7,4'-Tri-O-methylquercetin <=> S-Adenosyl-homocysteine + H+ + 3,7,3',4'-tetra-O-methylquercetin (rxn46961)